A pathway in Homo sapiens.

Interactions (the order is not curated; it follows the arrows of the diagram):
1. (MAD1L1, MAD2L1, BUB1, BUB1B, BUB3, CENPE) -| CDC20:APC complex
2. ESPL1:PTTG1 complex -> PTTG1 {Ub} (catalysed by CDC20:APC complex)
3. PTTG1 {Ub} -> Ubiquitin-mediated degradation
4. SMC1A:SMC3:RAD21:STAG1 complex -> Separation of sister chromatids
5. ESPL1 -> ESPL1 (catalysed by CDC20:APC complex)
6. ESPL1 modifies RAD21

Genes and proteins (14): MAD1L1, ESPL1, CDC20, SMC1A, MAD2L1, BUB1, BUB1B, BUB3, CENPE, APC, PTTG1, SMC3, RAD21, STAG1

This is the pathway: Regulation of sister chromatid separation at the metaphase-anaphase transition
Organism: Homo sapiens. WikiPathways WP4240.
Classified as: cell cycle pathway, mitotic

In prometaphase, highly condensed chromosomes establish bipolar attachments to the mitotic spindle. Unattached or mal-orientated chromosomes generate a signal to delay the onset of anaphase until all pairs of sister chromatids are properly aligned on the metaphase plate. This signal is transduced by a relay of spindle-checkpoint proteins, including MAD1, MAD2, BUB1, BUBR1, BUB3 and centrosome protein E (CENPE), which inhibits cell division cycle 20 (CDC20)-mediated activation of an E3 ubiquitin ligase, the anaphase promoting complex/cyclosome (APC/C). Following attachment and alignment of all the chromosomes at metaphase, the checkpoint signal is silenced and APC/C initiates the ubiquitin-dependent degradation of securin and activation of separase. Separase in turn cleaves a multiprotein complex termed cohesin, which creates physical links between sister chromatids to initiate anaphase.
This process may be of interest in colorectal cancer, specifically in terms of the chromosome instability phenotype, which could result from defects in pathways that ensure accurate chromosome segregation. Protein phosphorylation sites were added based on information from PhosphoSitePlus (R), www.phosphosite.org.

Adapted from Pino et al.

Proteins on this pathway have targeted assays available via the CPTAC Assay Portal.

Diagram labels: Anaphase; Chromosomes separate; Spindle checkpoint ON; Spindle checkpoint OFF
References:
- Pino MS et al. (2010) The chromosomal instability pathway in colon cancer. Gastroenterology. PMID 20420946